Plant Autophagy: An Intricate Process Controlled by Various Signaling Pathways
Plant Autophagy: An Intricate Process Controlled by Various Signaling Pathways. Pingping Wang, et al. Front Plant Sci. 2021;12:754982. PMC8495024, F3

Schematic diagram of autophagy regulation by environmental stress through plant hormones. Under stress conditions, the concentration of ABA increases. ABA receptors, PYLs, bind to ABA and PP2C, resulting in the activation of SnRK2. SnRK2 phosphorylates RAPTOR and inactivates the TOR complex to induce autophagy. Under normal conditions, TOR kinase phosphorylates the PYL ABA receptors, preventing PYL from binding to ABA and PP2C. SnRK2 and PP2C form repressor complexes which interact with SnRK1 and prevent it from interacting with TOR. In response to biotic stress, ethylene signaling is activated by MAPK and CDPK. The ethylene signaling pathway may regulate autophagy through ROS signaling. Abiotic stresses also regulate autophagy through the JA pathway, in which the expression of ATGs can be induced by ERFs. Additionally, cold can enhance the stability of BZR1 to increase expression of ATGs, resulting in enhanced autophagy. The brassinosteroid-responsive transcription factor BES1 is selectively degraded by DSK2-mediated autophagy under starvation and drought stresses.
